The Actinobacterial Phage Holin (APH) Family (TC 1.E.57)
========================================================

Transporter Classification Database family. Class 1: Channels/Pores; subclass 1.E: Holins.

The mycobacteriophage Ms6 is a temperate double-stranded DNA (dsDNA) bacteriophage which, in addition to the predicted endolysin (LysA)-holin (Gp4) lysis system, encodes three additional proteins within its lysis module: Gp1, LysB, and Gp5. Ms6 Gp4 (TC# 1.E.18.1.2) was previously described as a class II holin-like protein. By analysis of the amino acid sequence of Gp4, an N-terminal signal-arrest-release (SAR) domain was identified, followed by a typical transmembrane domain (TMD), features which had previously been observed for pinholins. A second putative holin gene (gp5) encoding a protein with a predicted single N-terminal TMS was identified at the end of the Ms6 lytic operon. Neither the putative class II holin nor the single TMS polypeptide could trigger lysis in pairwise combinations with the endolysin LysA in Escherichia coli (Catalão et al. 2011). One-step growth curves and single-burst-size experiments of different Ms6 derivatives with deletions in different regions of the lysis operon demonstrated that the gene products of gp4 and gp5, although nonessential for phage viability, appear to play a role in controlling the timing of lysis: an Ms6 mutant with a deletion of gp4 (Ms6(Δgp4)) caused slightly accelerated lysis, whereas an Ms6(Δgp5) deletion mutant delayed lysis, which is consistent with holin function. Additionally, cross-linking experiments showed that Ms6 Gp4 and Gp5 oligomerize and that both proteins interact. These results suggest that in Ms6 infection, the correct and programmed timing of lysis is achieved by the combined action of Gp4 and Gp5 (Catalão et al. 2011).